p-Coumaraldehyde (cpd03332) in ModelSEED biochemistry

formula C9H8O2, charge 0, mass 148.0; SMILES O=C/C=C/c1ccc(O)cc1; InChIKey CJXMVKYNVIGQBS-OWOJBTEDSA-N

Synonyms: (2E)-3-(4-hydroxyphenyl)acrylaldehyde; (2E)-3-(4-hydroxyphenyl)prop-2-enal; (E)-4-coumaraldehyde; 4-Hydroxycinnamyl aldehyde; 4-coumaraldehyde; coumaraldehyde; p-hydroxycinnamaldehyde; trans-4-hydroxycinnamaldehyde

KEGG C05608; MetaCyc COUMARALDEHYDE; ChEBI 28353

Formed in:
- NADPH + H+ + 4-Coumaroyl-CoA <=> NADP + CoA + p-Coumaraldehyde (rxn01181, EC 1.2.1.44)
- p-Coumaraldehyde [inside] <=> p-Coumaraldehyde [outside] (rxn33204)
Consumed in:
- NADPH + H+ + p-Coumaraldehyde <=> NADP + p-Coumaryl alcohol (rxn02814, EC 1.1.1.195)
- p-Coumaraldehyde => Caffeyl aldehyde (rxn04433, EC 1.14.13.-)
- H2O + p-Coumaraldehyde => 2 H+ + Caffeyl aldehyde (rxn32188, EC 1.14.13.-)
- NADPH + H+ + p-Coumaraldehyde <=> NADP + coumaryl-alcohol (rxn32400, EC 1.1.1.195)
- O2 + p-Coumaraldehyde + Reduced flavin <=> H2O + H+ + Caffeyl aldehyde + Flavin (rxn47775)